Candidate Homo sapiens genes, from OCR of the figure and alias matching: IGF1R, IRS1, PTEN, PDK1, MTOR, RICTOR, KRAS, KLF8, KLF2, KLF3, TSC2, TSC1, MDM2, KLF5, KLF4, KLF9, GSK3B

Caption: KLFs in PI3K/AKT signaling. PI3Ks are classified into three types: class I, II, and III, based on the triggering stimulus. The pathway initiates with the phosphorylation of PIP2 to PIP3, a second messenger that activates various substrates. KLF2 exhibits context-dependent regulation of PI3K/AKT signaling. it suppresses AKT activity in colorectal cancer by downregulating GPX4 to induce ferroptosis, yet in pancreatic β-cell injury, resveratrol-induced KLF2 activates PI3K/AKT via miR-126. KLF3 enhances AKT signaling in hepatocytes through miR-21-5p–mediated control of lipogenesis, whereas KLF4 acts oppositely, repressing AKT2 via miR-206 in gastric cancer and reducing AKT activity under MoS2-induced stress, thereby impairing intestinal morphology. KLF5 demonstrates strong reciprocal crosstalk with AKT: it promotes hepatocellular carcinoma progression via the PI3K/AKT/Snail axis. In turn, AKT stabilizes KLF5 by blocking GSK3β-mediated degradation, while a P301S mutation in colon cancer further prevents degradation, sustaining oncogenic KLF5 and reinforcing a feed-forward loop with AKT. KLF9 suppresses PI3K/AKT signaling. Several KLFs, indicated at the bottom of the figure, can either activate or repress the pathway, but the mechanisms of this regulation are not clear. (Activation is represented by a pointed arrow and repression by a flathead arrow). Created with BioRender.com
Paper: Krüppel-like Factors in the Gastrointestinal Tract. Dharmendra Bhargava, et al. Cells. 2025 Oct;14(19). PMC12523280, F4
Pathway figure: KLFs in PI3K/AKT signaling
